Lung cancer
Key event 1670, AOP-Wiki

Level of organisation: Organ
Component: process Neoplasm of the lung (HP:0100526), object lung (UBERON:0002048), action increased
Component: process increased lung tumor incidence (MP:0008014), object lung (UBERON:0002048), action increased
Upstream events: Increase, Cell Proliferation
Taxa (evidence): mammals
Life stages: Adult
Sex: Unspecific

Part of:
- Frustrated phagocytosis-induced lung cancer (AOP 303, as adverse outcome)
- Aryl hydrocarbon receptor activation leading to lung cancer through IL-6 toxicity pathway (AOP 416, as adverse outcome)
- Aryl hydrocarbon receptor activation leading to lung cancer through AHR-ARNT toxicity pathway (AOP 417, as adverse outcome)
- Aryl hydrocarbon receptor activation leading to lung cancer through sustained NRF2 toxicity pathway (AOP 420, as key event)
- Interaction with lung resident cell membrane components leads to lung cancer (AOP 451, as adverse outcome)

How it works:
Lung cancer is one of the most prevalent cancer in the world. This cancer occur mainly at the level of bronchial cells and affect more rarely at the level of alveoli. Lung cancer affects more men rather than women because of tabacco consumption (trend is reversing). This disease is at the first place on terms of mortality due to the late detection (Cancer League, WHO).

How it is measured or detected:
Lung cancer can be measured in human by analysis of the sputum cytology, the chest X-ray and all the techniques usually used in this medical field.
In animal experiments, the OECD guidelines n°451 provide the procedure for the study of carcinogenesis development.

Taxonomic applicability:
Lung cancer can occur in mammals, male or female, generally in adults